EC 3.4.22.B35: calpain 15 (BRENDA)
Reaction: broad endopeptidase specificity
Class: Hydrolases > Acting on peptide bonds (peptidases) > Cysteine endopeptidases
Synonyms: small optic lobes protein

Protein:
- Drosophila melanogaster, Aplysia californica, Mus musculus [Delaney 1991, Hastings 2018]
- CAPN15 (O75808); Homo sapiens [Nahan 2017, Zha 2020]
- sol (P27398); Drosophila melanogaster [Boeckmann 2003]

Natural substrates and products:
- mutations in the small optic lobes gene cause specific cells to degenerate in the developing optic lobes, resulting in the absence of certain classes of columnar neurons; Drosophila melanogaster [Delaney 1991]

Substrates and products:
- peptide + H2O -> hydrolyzed peptide; Drosophila melanogaster [Boeckmann 2003]

Function:
- evolution (calpain 15 (CAPN15) is an intracellular cysteine protease belonging to the non-classical small optic lobe (SOL) family of calpains, an important class of developmental proteins); Homo sapiens [Zha 2020]
- malfunction (biallelic variants in the small optic lobe calpain CAPN15 are associated with congenital eye anomalies, deafness and other neurodevelopmental deficits. Five individuals with microphthalmia and/or coloboma from four independent families carry homozygous or compound heterozygous predicted damaging variants in gene CAPN15. Several individuals have additional phenotypes including growth deficits, developmental delay and hearing loss. Critical role of CAPN15 in vertebrate developmental eye disorders, phenotypes, detailed overview); Homo sapiens [Zha 2020]
- physiological function (SOL calpain zinc fingers bind poly- but not mono- or diubiquitin. No specific zinc finger is required for polyubiquitin binding. Neither polyubiquitin nor calcium is sufficient to induce purified SOL calpain to autolyse or to cleave the atypical protein kinase C to protein kinase M in vitro. In Aplysia californica, overexpression of the atypical protein kinase C in sensory neurons leads to an activity-dependent cleavage event and an increase in nuclear ubiquitin staining. Activity-dependent cleavage is partially blocked by a dominant negative SOL calpain); Aplysia californica [Hastings 2018]
- physiological function (SOL calpain zinc fingers bind to ubiquitin. No specific zinc finger is required for polyubiquitin binding); Mus musculus [Hastings 2018]

Localisation:
- intracellular; Homo sapiens [Zha 2020]

Source tissue:
- Capn15 is highly expressed in the brain and eye; Homo sapiens [Zha 2020]
- blood plasma; Homo sapiens [Nahan 2017]
- brain (Capn15 expression occurs throughout the brain and central nervous system, strongest during early development, and decreasing postnatally); Homo sapiens [Zha 2020]
- central nervous system; Homo sapiens [Zha 2020]
- eye; Homo sapiens [Zha 2020]
- neuron (sensory neuron); Mus musculus, Aplysia californica [Hastings 2018]
- optic lobe; Drosophila melanogaster [Boeckmann 2003]

Variants:
- identification and analysis of gene CAPN15 mutations involved in eye disorders, genotyping, overview. Generation of Capn15 knockout model mice that exhibit similar severe developmental eye defects, including anophthalmia, microphthalmia and cataract, and diminished growth compared to human mutant variants. Capn15(-/-) mice have anophthalmia, microphthalmia, and cataract; Homo sapiens [Zha 2020]
- G969S (naturally occurring mutation, the patient shows unilateral microphthalmia, bilateral coloboma, and unilatera, as well as laryngeal cleft, dysphonia, hirsute, and sacral dimple); Homo sapiens [Zha 2020]
- R1028K (naturally occurring mutation, the patient shows bilateral myopia, and unilateral coloboma); Homo sapiens [Zha 2020]
- S613L (naturally occurring mutation, the patients show uni- or bilateral coloboma, unilateral ptosis, a short stature, global delay, microcephaly, deafness, facial dysmorphism, imperforate anus, unilateral simple ear, and prominent columella, or autism spectrum disorder); Homo sapiens [Zha 2020]
- S720F/R800W (naturally occurring mutation, the patient shows bilateral microphthalmia, iridio-corneal adhesion, cognitive delay, and autism); Homo sapiens [Zha 2020]

Application:
- medicine (biomarkers proposed for stroke diagnosis include tissue leakage metalloproteins such as calpain-15, titin (isoform 3), and tropomyosin alpha-4 chain. Metalloproteins, such as selenoprotein P or glutathione peroxidase, are identified in all stroke type groups); Homo sapiens [Nahan 2017]

Names used:
- CAPN15; Homo sapiens [Nahan 2017, Zha 2020]
- small optic lobes calpain; Mus musculus, Aplysia californica [Hastings 2018]
- SOL calpain; Mus musculus, Aplysia californica [Hastings 2018]

References:
[Boeckmann 2003] Boeckmann, B.; Bairoch, A.; Apweiler, R.; Blatter, M.C.; Estreicher, A.; Gasteiger, E.; Martin M.J.; Michoud, K.; O'Donovan, C.; Phan, I.; Pilbout, S.; Schneider, M. The SWISS-PROT protein knowledgebase and its supplement TrEMBL (2003), Nucleic Acids Res., 31, 365-370.
[Delaney 1991] Delaney, S.J.; Hayward, D.C.; Barleben, F.; Fischback, K.F.; Miklos, G.L.G. Molecular cloning and analysis of small optic lobes, a structural brain gene of Drosophila melanogaster (1991), Proc. Natl. Acad. Sci. USA, 88, 7214-7218.
[Hastings 2018] Hastings, M.H.; Qiu, A.; Zha, C.; Farah, C.A.; Mahdid, Y.; Ferguson, L.; Sossin, W.S. The zinc fingers of the small optic lobes calpain bind polyubiquitin (2018), J. Neurochem., 146, 429-445 .
[Nahan 2017] Nahan, K.S.; Walsh, K.B.; Adeoye, O.; Landero-Figueroa, J.A. The metal and metalloprotein profile of human plasma as biomarkers for stroke diagnosis (2017), J. Trace Elem. Med. Biol., 42, 81-91 .
[Zha 2020] Zha, C.; Farah, C.A.; Holt, R.J.; Ceroni, F.; Al-Abdi, L.; Thuriot, F.; Khan, A.O.; Helaby, R.; Levesque, S.; Alkuraya, F.S.; Kraus, A.; Ragge, N.K.; Sossin, W.S. Biallelic variants in the small optic lobe calpain CAPN15 are associated with congenital eye anomalies, deafness and other neurodevelopmental deficits (2020), Hum. Mol. Genet., 29, 3054-3063.